Pathway figure: Association Analysis of LEP Signaling Pathway with Type 2 Diabetes Mellitus in Chinese Han Population from South China
Paper: Association Analysis of LEP Signaling Pathway with Type 2 Diabetes Mellitus in Chinese Han Population from South China. Haibing Yu, et al. Biomed Res Int. 2021;2021:5517364. PMC8476258, F2
Text mining of the figure suggests these Homo sapiens genes: LEP, STAT3, PRKAA2, PRKAA1, PRKAG3, NPY

Caption: The interaction map of 8 genes in the LEP signaling pathway.
